DNMT3A (DNA methyltransferase 3 alpha)
Homo sapiens, CollecTRI2

Regulator class: DNA-binding transcription factor
Content: signed links from curated resources and from text mining of abstracts (ExTRI2); counts in brackets are statements of an increase or a decrease

Activated targets (61):
- CRHR1 (corticotropin releasing hormone receptor 1): ExTRI2; PMID 23529784
- MMP2 (matrix metallopeptidase 2): ExTRI2; PMID 32096741
- DDR1 (discoidin domain receptor tyrosine kinase 1): ExTRI2; PMID 28743276
- TRIM63 (tripartite motif containing 63): ExTRI2; PMID 32964508
- UGT2B17 (UDP glucuronosyltransferase family 2 member B17): ExTRI2; PMID 32660355
- GBX2 (gastrulation brain homeobox 2): ExTRI2 (2 up, 0 down); PMID 26826496
- TGFB1 (transforming growth factor beta 1): ExTRI2; PMID 35361955
- BMI1 (BMI1 proto-oncogene, polycomb ring finger): ExTRI2 (3 up, 0 down); PMID 28179359
- CSF1 (colony stimulating factor 1): ExTRI2; PMID 31453981
- IRF9 (interferon regulatory factor 9): ExTRI2; PMID 19680236
- MYOD1 (myogenic differentiation 1): ExTRI2; PMID 32964508
- FOXP3 (forkhead box P3): ExTRI2, IntAct (2 up, 0 down); PMID 19109157, 35438698, 37564681
- HK2 (hexokinase 2): ExTRI2 (2 up, 0 down); PMID 29558748, 35770296
- CD7 (CD7 molecule): ExTRI2; PMID 35123604
- ACLY (ATP citrate lyase): ExTRI2; PMID 31077215
- PAX2 (paired box 2): ExTRI2; PMID 26826496
- MN1 (MN1 proto-oncogene, transcriptional regulator): ExTRI2; PMID 27344947
- MYOG (myogenin): ExTRI2; PMID 32964508, 22426358
- DNMT3L (DNA methyltransferase 3 like): ExTRI2 (2 up, 1 down); PMID 37985411, 18544626
- TDG (thymine DNA glycosylase): ExTRI2; PMID 32728616, 17175537
- RAP1A (RAP1A, member of RAS oncogene family): ExTRI2; PMID 36791985
- CRMP1 (collapsin response mediator protein 1): ExTRI2; PMID 35905890
- DPT (dermatopontin): ExTRI2; PMID 36774339
- MIR29A (microRNA 29a): ExTRI2; PMID 23939044
- ATAT1 (alpha tubulin acetyltransferase 1): ExTRI2; PMID 36881554
- FBXO32 (F-box protein 32): ExTRI2; PMID 32964508
- NPM1 (nucleophosmin 1): ExTRI2; PMID 33947035, 36610002, 30692594
- CYP1A1 (cytochrome P450 family 1 subfamily A member 1): ExTRI2; PMID 31626383
- PARP1 (poly(ADP-ribose) polymerase 1): ExTRI2; PMID 34215619, 35396004
- IDH1 (isocitrate dehydrogenase (NADP(+)) 1): ExTRI2; PMID 25523507
- CXCL8 (C-X-C motif chemokine ligand 8): ExTRI2; PMID 31372043
- PRDM16 (PR/SET domain 16): ExTRI2; PMID 26701852
- AIRE (autoimmune regulator): ExTRI2; PMID 34192561
- SOX10 (SRY-box transcription factor 10): ExTRI2; PMID 26826496
- ZNF300 (zinc finger protein 300): ExTRI2; PMID 30568000
- AKT1 (AKT serine/threonine kinase 1): ExTRI2 (2 up, 0 down); PMID 31190353, 29115606, 32964508
- CCL2 (C-C motif chemokine ligand 2): ExTRI2; PMID 19680236
- PAX7 (paired box 7): ExTRI2; PMID 32964508
- RUNX1 (RUNX family transcription factor 1): ExTRI2; PMID 34336831
- PIN1 (peptidylprolyl cis/trans isomerase, NIMA-interacting 1): ExTRI2 (2 up, 0 down); PMID 29750576
- ATR (ATR checkpoint kinase): ExTRI2; PMID 31698767
- MYH6 (myosin heavy chain 6): ExTRI2; PMID 32885664
- HDAC9 (histone deacetylase 9): ExTRI2 (4 up, 0 down); PMID 27434014, 27240213, 27540854
- HBG1 (hemoglobin subunit gamma 1): ExTRI2; PMID 33735615, 28669403
- BMP2 (bone morphogenetic protein 2): ExTRI2; PMID 32096741
- MYH7 (myosin heavy chain 7): ExTRI2; PMID 32885664
- MIR133B (microRNA 133b): ExTRI2; PMID 31612498
- DNMT1 (DNA methyltransferase 1): ExTRI2 (6 up, 2 down); PMID 22645246, 21990314, 37985411, 21752916, 23995857, 15634679, 12383256, 30730091
- CTSG (cathepsin G): ExTRI2 (2 up, 0 down); PMID 33245176, 32813288
- UGT2B15 (UDP glucuronosyltransferase family 2 member B15): ExTRI2; PMID 32660355
- CELSR3 (cadherin EGF LAG seven-pass G-type receptor 3): ExTRI2; PMID 32226501
- MMP9 (matrix metallopeptidase 9): ExTRI2; PMID 27505431, 32096741
- INS (insulin): ExTRI2; PMID 26098206
- GTPBP4 (GTP binding protein 4): ExTRI2; PMID 36116159
- AXIN2 (axin 2): ExTRI2, GEREDB (2 up, 0 down); PMID 19454286
- SNAI1 (snail family transcriptional repressor 1): ExTRI2; PMID 27012941
- TGFBR2 (transforming growth factor beta receptor 2): ExTRI2 (2 up, 0 down); PMID 34204856
- CHRNA3 (cholinergic receptor nicotinic alpha 3 subunit): ExTRI2; PMID 34192561
- FN1 (fibronectin 1): ExTRI2; PMID 28676341
- BDNF (brain derived neurotrophic factor): ExTRI2; PMID 36572893, 33773206, 27857218
- SEMA3A (semaphorin 3A): ExTRI2; PMID 31327173

Repressed targets (221):
- ADAMTS9: ExTRI2; PMID 33931579
- AGR2: ExTRI2; PMID 31614132
- AGTR1: ExTRI2 (0 up, 2 down); PMID 30385711, 38160798
- ALDH1L1: ExTRI2; PMID 33847380
- ALDH2: ExTRI2 (0 up, 2 down); PMID 32850324
- ANTXR2: ExTRI2; PMID 36318971
- APOBEC3A: ExTRI2; PMID 31698767
- APOBEC3B: ExTRI2; PMID 31698767
- AQP3: ExTRI2; PMID 31220652
- ARG1: ExTRI2 (1 up, 1 down); PMID 29227812
- ARX: ExTRI2; PMID 31923647
- ATF2: ExTRI2; PMID 35794855
- ATF3: ExTRI2 (1 up, 2 down); PMID 38000729, 37502912
- ATG5: ExTRI2; PMID 32014030
- ATM: ExTRI2 (1 up, 1 down); PMID 34503060, 31698767
- BASP1: ExTRI2; PMID 29674693
- BCL2 (BCL2 apoptosis regulator): ExTRI2; PMID 31375684
- CAMK1: ExTRI2; PMID 31576007
- CAMKK1: ExTRI2 (0 up, 2 down); PMID 31576007
- CASP3: ExTRI2; PMID 37751122
- CASP8: ExTRI2; PMID 31372043
- CCL5: ExTRI2; PMID 29728415
- CCN2: ExTRI2 (1 up, 1 down); PMID 27364355, 34204856
- CCND1: ExTRI2, GOA, SIGNOR (1 up, 5 down); PMID 19786833, 31372043, 37885030
- CD300LB (CD300 molecule like family member b): ExTRI2; PMID 33155517
- CD4: ExTRI2 (0 up, 2 down); PMID 30975723
- CD44: ExTRI2; PMID 36163632
- CD58: ExTRI2; PMID 33155517
- CD83: ExTRI2; PMID 33155517
- CDH1: ExTRI2, GEREDB (0 up, 11 down); PMID 18974268, 26927545, 25492890, 29466696, 33798630, 28581528, 16887905, 25874772 and 1 more
- CDH13: ExTRI2; PMID 16983096
- CDH6: ExTRI2, TRRUST (0 up, 2 down); PMID 19070387
- CDK1: ExTRI2 (0 up, 3 down); PMID 34067359, 24497509
- CDKN1A: ExTRI2, TRRUST, NTNU Curated (0 up, 11 down); PMID 24957603, 16131836, 15616584, 30772521, 33131875, 34773997, 35394496, 34831178
- CDKN1C: ExTRI2; PMID 27415617
- CDKN2A (cyclin dependent kinase inhibitor 2A): ExTRI2, TRRUST, SIGNOR (0 up, 5 down); PMID 17490527, 26350239, 20620135, 36482819, 19786833, 33717269, 19732323, 34831178 and 4 more
- CDKN2B: ExTRI2, SIGNOR (0 up, 4 down); PMID 26350239, 22560925, 30705090, 32269971
- CDKN2C: ExTRI2, SIGNOR (0 up, 7 down); PMID 26350239
- CDKN2D: SIGNOR (0 up, 3 down); PMID 26350239
- CDX2 (caudal type homeobox 2): ExTRI2 (0 up, 2 down); PMID 37272433
- CITED2: ExTRI2; PMID 25184385
- COL1A1 (collagen type I alpha 1 chain): ExTRI2; PMID 23560091
- CXCL3: ExTRI2 (0 up, 2 down); PMID 29728415
- DAB2IP: ExTRI2 (0 up, 3 down); PMID 35063646
- DNMT3B: ExTRI2 (0 up, 4 down); PMID 25639876
- DOK7: ExTRI2 (0 up, 2 down); PMID 28343076
- DOT1L: ExTRI2; PMID 27335278
- DPP6: ExTRI2, SIGNOR (0 up, 3 down); PMID 23409053
- DPPA2: ExTRI2; PMID 25686699
- DSP: ExTRI2 (1 up, 1 down); PMID 29924937
- EFEMP1: ExTRI2; PMID 25548290
- EFNB2: ExTRI2 (0 up, 3 down); PMID 33079978
- EI24: ExTRI2 (0 up, 2 down); PMID 34801707
- ELP5: ExTRI2; PMID 34823564
- EOMES: ExTRI2; PMID 35639959
- EPAS1: ExTRI2 (1 up, 2 down); PMID 24817692
- EPCAM: ExTRI2; PMID 27899645, 24489952
- ERBB2: ExTRI2; PMID 31053162
- ERCC1: ExTRI2; PMID 22112500
- ERVW-1: ExTRI2; PMID 23457515
- ESR1: ExTRI2 (0 up, 2 down); PMID 34325508, 31463084
- FABP4: ExTRI2; PMID 30772521
- FBP2: ExTRI2; PMID 38183507
- FGF1: ExTRI2; PMID 16439359, 36890543
- FGF21: ExTRI2, SIGNOR (0 up, 4 down); PMID 29091029
- FRZB: ExTRI2; PMID 19680236
- GAL: ExTRI2; PMID 25392496
- GDF5: ExTRI2 (0 up, 3 down); PMID 29146735
- GPX1: ExTRI2; PMID 35597264
- GRHL2: ExTRI2; PMID 28581528
- GRN: ExTRI2; PMID 24252647
- GSTP1: ExTRI2; PMID 33898523, 33199829, 31837464
- HAVCR2: ExTRI2 (0 up, 2 down); PMID 31661141
- HEY2: ExTRI2 (0 up, 3 down); PMID 33079978
- HIF1A: ExTRI2; PMID 30139811
- HK1: ExTRI2; PMID 26098213, 26098206
- HLF: ExTRI2; PMID 31076446
- HMGA1: ExTRI2; PMID 18365873
- HMGA2: ExTRI2; PMID 28502886
- HOXA11: ExTRI2 (0 up, 2 down); PMID 36815373
- HOXA5: ExTRI2; PMID 28923089
- HOXA9: SIGNOR (0 up, 3 down); PMID 24280869
- IFNG: ExTRI2 (1 up, 3 down); PMID 16724115, 22584578, 32052888, 11884451, 35639959, 19625655
- IGFBP2: ExTRI2; PMID 36934380
- IGFBP3: ExTRI2, TRRUST (0 up, 2 down); PMID 19070387, 28393842
- IGFBP5: ExTRI2 (1 up, 1 down); PMID 28049695
- IL10: ExTRI2 (0 up, 2 down); PMID 34788079, 31527248
- IL12B (interleukin 12B): ExTRI2; PMID 33123904
- IL13: ExTRI2 (1 up, 1 down); PMID 22190484, 38234783
- IL18R1: ExTRI2; PMID 17380127
- IL1B: ExTRI2 (1 up, 2 down); PMID 37502912, 38000729, 32639511
- IL2 (interleukin 2): ExTRI2; PMID 21976679
- IL20: ExTRI2; PMID 34698806
- IL4: ExTRI2 (1 up, 1 down); PMID 19625655
- IL4R: ExTRI2; PMID 19070387
- IL6 (interleukin 6): ExTRI2 (0 up, 4 down); PMID 31724331, 37502912, 35365985, 38000729, 28262826, 29728415
- IRX1: ExTRI2; PMID 37116364, 29802960
- JUP: TRRUST, GEREDB, NTNU Curated; PMID 17998942
- KCNA2: ExTRI2 (1 up, 11 down); PMID 34632937, 30266739, 28270689, 29056068, 32929092, 35856160, 30247265
- KCNK1: ExTRI2 (0 up, 3 down); PMID 30684388
- KL: ExTRI2 (1 up, 1 down); PMID 32908633, 35127476, 36758856, 28303350, 30806715
- KLF1 (KLF transcription factor 1): ExTRI2; PMID 27428748, 33512458
- KLF4: ExTRI2, NTNU Curated (0 up, 3 down); PMID 24755985, 30419187
- KMT2C: ExTRI2; PMID 28940816
- KMT2E: ExTRI2; PMID 21670448
- LAMA3: ExTRI2; PMID 31557618
- LDHA: ExTRI2; PMID 26098213, 26098206
- LGALS7: ExTRI2; PMID 19596268
- LGALS9: ExTRI2 (0 up, 2 down); PMID 31661141
- LIMS2: ExTRI2; PMID 35708510
- LIPG: ExTRI2; PMID 35263993
- LOXL1: ExTRI2 (1 up, 1 down); PMID 27396912
- LRFN4: ExTRI2 (0 up, 2 down); PMID 37592110
- MAFB: ExTRI2; PMID 25721756
- MAGEA1: ExTRI2; PMID 22155245
- MALAT1: ExTRI2; PMID 32343601
- MAOA: ExTRI2; PMID 27981510
- MDM4: ExTRI2 (1 up, 2 down); PMID 35269477
- MEIS1: ExTRI2, SIGNOR (2 up, 7 down); PMID 28288143, 27344947, 35351858, 26434589
- MIR10B: ExTRI2; PMID 31709191
- MIR128-2: ExTRI2 (1 up, 1 down); PMID 28179359
- MIR145: ExTRI2 (0 up, 3 down); PMID 37610521, 28881818, 29993160
- MIR149: ExTRI2 (0 up, 2 down); PMID 35909477
- MIR182: ExTRI2 (0 up, 2 down); PMID 27748882
- MIR199A1: ExTRI2; PMID 28743276
- MIR200A: ExTRI2; PMID 31266372
- MIR200B: ExTRI2 (0 up, 3 down); PMID 30324719
- MIR200C: ExTRI2; PMID 27498672
- MIR204: ExTRI2; PMID 29850805
- MIR30A: ExTRI2; PMID 31709191
- MIR34A: ExTRI2 (0 up, 2 down); PMID 31349837, 27077950
- MIR603: ExTRI2 (0 up, 4 down); PMID 35770296, 30365936
- MLH1: GOA; PMID 23042785
- MMP8 (matrix metallopeptidase 8): ExTRI2 (0 up, 2 down); PMID 36113364
- MSH2 (mutS homolog 2): ExTRI2; PMID 22112500
- MT1F: ExTRI2; PMID 19070387
- MTHFR: ExTRI2; PMID 36279972
- MYC: ExTRI2 (0 up, 3 down); PMID 38203216, 27748882
- MYH7B (myosin heavy chain 7B): ExTRI2; PMID 27306334
- NAIP: ExTRI2 (0 up, 2 down); PMID 33634123
- NAMPT: ExTRI2 (0 up, 2 down); PMID 37464424
- NANOG: ExTRI2 (0 up, 2 down); PMID 37272433, 31574516, 17938196, 28805244, 28820723
- NEAT1: ExTRI2 (0 up, 5 down); PMID 32179410, 36455647
- NEMP2: ExTRI2; PMID 36399942
- NF2: ExTRI2; PMID 29555977
- NFE2L2: ExTRI2; PMID 36303144, 37804593
- NOTCH1: ExTRI2; PMID 35909477
- NQO1: ExTRI2; PMID 23920313
- NR4A1 (nuclear receptor subfamily 4 group A member 1): ExTRI2 (1 up, 2 down); PMID 38000729, 37502912
- OGG1: ExTRI2; PMID 22112500
- OPRK1: ExTRI2 (0 up, 2 down); PMID 28267064
- OPRM1: ExTRI2 (0 up, 8 down); PMID 30266739, 28267064, 29075135, 30247265
- PIEZO2: ExTRI2; PMID 32974606
- PKM: ExTRI2; PMID 29558748
- PLK1: ExTRI2; PMID 34051063
- POU5F1: ExTRI2, TRRUST, NTNU Curated (0 up, 6 down); PMID 22867868, 21608077, 17938196, 36867344, 22860916, 26375799, 31574516, 35171230 and 1 more
- PPARG (peroxisome proliferator activated receptor gamma): ExTRI2 (0 up, 3 down); PMID 30772521, 37937094, 37986543, 35765985, 37832237, 31239244, 28425913, 10392545
- PRDX2: ExTRI2 (0 up, 3 down); PMID 30245403
- PRICKLE1: ExTRI2; PMID 34001134
- PROM1: ExTRI2; PMID 34214250
- PSTPIP2: ExTRI2; PMID 35149186, 29993036
- PTCH1: ExTRI2; PMID 30114436
- PTEN: ExTRI2 (0 up, 4 down); PMID 31190353, 23435381, 22829096, 20467490, 29669855, 34249684
- PTGS1: ExTRI2; PMID 28484495
- PTGS2: ExTRI2 (2 up, 2 down); PMID 24639330, 20426865, 25361568, 35361955
- PTK2: ExTRI2; PMID 30026862
- PTPN13: ExTRI2 (0 up, 2 down); PMID 33051595
- RASAL1: ExTRI2 (0 up, 2 down); PMID 38113862, 27012941
- RGMA: ExTRI2 (0 up, 2 down); PMID 34754080
- RUNX2: ExTRI2 (0 up, 2 down); PMID 35927735, 31827676
- RUNX3: ExTRI2; PMID 19159630
- SALL3: ExTRI2; PMID 31327173
- SERPINB5: ExTRI2; PMID 22419067
- SFRP1: ExTRI2, TRRUST (1 up, 5 down); PMID 24374650, 35860691, 38050190, 19680236, 19454286
- SFRP2: ExTRI2; PMID 36327957
- SFRP5: ExTRI2, TRRUST (0 up, 2 down); PMID 24374650, 19454286
- SIGLEC12: ExTRI2; PMID 33155517
- SIM1: GOA; PMID 23042785
- SLC25A31: ExTRI2, GEREDB; PMID 16051982
- SLC6A4: ExTRI2; PMID 32446903
- SMARCA5 (SNF2 related chromatin remodeling ATPase 5): ExTRI2; PMID 35378241
- SNAI2: ExTRI2; PMID 36536414
- SOCS2: ExTRI2; PMID 37085288
- SOCS3 (suppressor of cytokine signaling 3): ExTRI2 (1 up, 4 down); PMID 38000729, 37502912, 37950514, 31990678
- SOX17: ExTRI2 (0 up, 3 down); PMID 37856473
- SOX2: ExTRI2 (0 up, 4 down); PMID 23124063, 25684141, 22419067
- SOX3: ExTRI2 (0 up, 3 down); PMID 23124063
- SPP1: ExTRI2; PMID 35927735
- SREBF1: ExTRI2; PMID 30772521
- SSX2IP: ExTRI2; PMID 18365873
- STAT3: ExTRI2; PMID 31124216
- TCF3: ExTRI2; PMID 26059604
- TCF7: ExTRI2; PMID 27582468
- TCL1A: ExTRI2; PMID 37046083
- TET2: ExTRI2 (0 up, 2 down); PMID 27852070
- TET3: ExTRI2 (0 up, 2 down); PMID 27852070
- TGFB2: GOA; PMID 23042785
- TGFBR1: ExTRI2 (0 up, 3 down); PMID 32794622
- TH: ExTRI2; PMID 25392496
- TIMP2 (TIMP metallopeptidase inhibitor 2): ExTRI2, SIGNOR (0 up, 4 down); PMID 19786833, 31392726, 35414793
- TNF: ExTRI2 (1 up, 3 down); PMID 37502912, 38000729, 18809684, 19680236, 36072628
- TNFRSF12A: ExTRI2, NTNU Curated; PMID 24895120
- TNNI3: ExTRI2; PMID 27306334
- TP53: ExTRI2 (1 up, 3 down); PMID 27748882, 35394495, 27690235, 35199506
- TRH: ExTRI2; PMID 36291567
- TRPA1: ExTRI2; PMID 32974606
- TRPV1: ExTRI2; PMID 32974606
- TXNIP: ExTRI2 (4 up, 2 down); PMID 34162834, 35394495, 35394496
- USP2: ExTRI2 (0 up, 2 down); PMID 35332268
- VEGFA: ExTRI2 (1 up, 2 down); PMID 32983957, 28252641, 23220192
- VHL: ExTRI2 (0 up, 2 down); PMID 37743610, 33509760
- VMP1: ExTRI2; PMID 37748280
- WIF1 (Wnt inhibitory factor 1): ExTRI2 (0 up, 2 down); PMID 37786775, 23939044, 28614798
- WRNIP1 (WRN helicase interacting protein 1): ExTRI2; PMID 18365873
- WWC1: ExTRI2; PMID 34615840, 29555977
- XIAP: ExTRI2; PMID 33634123
- XIST: ExTRI2, GEREDB (0 up, 3 down); PMID 14973270, 19014663, 25387668, 34416176
- XRCC1: ExTRI2; PMID 22112500
- YAP1 (Yes1 associated transcriptional regulator): ExTRI2 (0 up, 2 down); PMID 29383141, 36774339
- ZBTB18: ExTRI2; PMID 11350943
- ZEB1: ExTRI2 (0 up, 2 down); PMID 28581528, 31843451

Targets with no sign in the literature, given a negative sign by the database's default rules (114):
- MAPK1 (mitogen-activated protein kinase 1): ExTRI2; PMID 35063646
- C9orf72 (C9orf72-SMCR8 complex subunit): ExTRI2; PMID 31680172
- STAT1 (signal transducer and activator of transcription 1): ExTRI2; PMID 35149186
- TCF21 (transcription factor 21): ExTRI2; PMID 37268177
- PEG3 (paternally expressed 3): ExTRI2; PMID 23922667
- IDH2 (isocitrate dehydrogenase (NADP(+)) 2): ExTRI2; PMID 21504050
- SETDB1 (SET domain bifurcated histone lysine methyltransferase 1): TRRUST; PMID 16682412
- DLK1 (delta like non-canonical Notch ligand 1): ExTRI2; PMID 22387999, 17616512
- TBX4 (T-box transcription factor 4): ExTRI2; PMID 31311130
- TJP1 (tight junction protein 1): ExTRI2; PMID 33855696
- IGFBP7 (insulin like growth factor binding protein 7): ExTRI2; PMID 37270777
- FMOD (fibromodulin): ExTRI2; PMID 27212030
- AR (androgen receptor): ExTRI2; PMID 21937623
- LMO3 (LIM domain only 3): ExTRI2; PMID 25829251
- SNCA (synuclein alpha): ExTRI2; PMID 28807729
- INPPL1 (inositol polyphosphate phosphatase like 1): ExTRI2; PMID 31802101
- NKX6-1 (NK6 homeobox 1): ExTRI2; PMID 32008054
- PER2 (period circadian regulator 2): ExTRI2; PMID 36495416
- EPHA7 (EPH receptor A7): ExTRI2; PMID 35681118
- MEST (mesoderm specific transcript): ExTRI2; PMID 24599402
- FTO (FTO alpha-ketoglutarate dependent dioxygenase): ExTRI2; PMID 36161325
- TP53BP2 (tumor protein p53 binding protein 2): ExTRI2; PMID 16682412
- GAD1 (glutamate decarboxylase 1): ExTRI2; PMID 26515497
- EGFR (epidermal growth factor receptor): ExTRI2; PMID 31266372
- RASSF1 (Ras association domain family member 1): ExTRI2, GEREDB; PMID 16682412
- HNRNPA1 (heterogeneous nuclear ribonucleoprotein A1): ExTRI2; PMID 37268177
- SOX11 (SRY-box transcription factor 11): ExTRI2; PMID 32935389
- CRP (C-reactive protein): ExTRI2; PMID 32223889
- SCD (stearoyl-CoA desaturase): ExTRI2; PMID 30777456
- SOX9 (SRY-box transcription factor 9): ExTRI2; PMID 25159139
- GATA1 (GATA binding protein 1): ExTRI2; PMID 33512458
- NOTCH2 (notch receptor 2): ExTRI2; PMID 29578180
- RELB (RELB proto-oncogene, NF-kB subunit): ExTRI2; PMID 34192561
- NR3C1 (nuclear receptor subfamily 3 group C member 1): ExTRI2; PMID 27054829
- TWSG1 (twisted gastrulation BMP signaling modulator 1): ExTRI2; PMID 30002361
- PMAIP1 (phorbol-12-myristate-13-acetate-induced protein 1): ExTRI2; PMID 32223889
- CXCR4 (C-X-C motif chemokine receptor 4): ExTRI2; PMID 27899645
- EEF1A2 (eukaryotic translation elongation factor 1 alpha 2): ExTRI2; PMID 16373483
- CD8A (CD8 subunit alpha): ExTRI2; PMID 24297179
- TFRC (transferrin receptor): ExTRI2; PMID 27899645
- PRUNE2 (prune homolog 2 with BCH domain): ExTRI2; PMID 34339541
- EIF4A1 (eukaryotic translation initiation factor 4A1): ExTRI2; PMID 35361883
- PPARA (peroxisome proliferator activated receptor alpha): ExTRI2; PMID 10392545
- METTL3 (methyltransferase 3, N6-adenosine-methyltransferase complex catalytic subunit): ExTRI2; PMID 35070958
- SPDEF (SAM pointed domain containing ETS transcription factor): ExTRI2; PMID 37900138
- NKD2 (NKD inhibitor of Wnt signaling pathway 2): ExTRI2; PMID 33045317
- GSR (glutathione-disulfide reductase): ExTRI2; PMID 27054829
- FOXA2 (forkhead box A2): ExTRI2; PMID 35546351
- SPATS2 (spermatogenesis associated serine rich 2): ExTRI2; PMID 35077478
- PLAU (plasminogen activator, urokinase): ExTRI2; PMID 29635374
- ASCL1 (achaete-scute family bHLH transcription factor 1): ExTRI2; PMID 28181538
- CYP17A1 (cytochrome P450 family 17 subfamily A member 1): ExTRI2; PMID 28530704
- DAPK1 (death associated protein kinase 1): ExTRI2; PMID 37737260, 24394434
- HGFAC (HGF activator): ExTRI2; PMID 38077422
- HLA-DQB2 (major histocompatibility complex, class II, DQ beta 2): ExTRI2; PMID 24001767
- CD274 (CD274 molecule): ExTRI2; PMID 31090214, 36980795
- CIITA (class II major histocompatibility complex transactivator): ExTRI2; PMID 19632198
- RB1 (RB transcriptional corepressor 1): ExTRI2; PMID 29750576
- CDK5RAP1 (CDK5RAP1 mitochondrial tRNA methylthiotransferase): ExTRI2; PMID 31519819
- KLF14 (KLF transcription factor 14): ExTRI2; PMID 17480121
- MIR186 (microRNA 186): ExTRI2; PMID 28394356
- GABRD (gamma-aminobutyric acid type A receptor subunit delta): ExTRI2; PMID 33551813
- BCL6B (BCL6B transcription repressor): ExTRI2; PMID 36376550
- PLAGL1 (PLAG1 like zinc finger 1): ExTRI2; PMID 24599402
- SMARCA2 (SWI/SNF related BAF chromatin remodeling complex subunit ATPase 2): ExTRI2; PMID 30447346
- SFN (stratifin): ExTRI2; PMID 17643371
- LAMA2 (laminin subunit alpha 2): ExTRI2; PMID 36241925
- RNU6-1 (RNA, U6 small nuclear 1): ExTRI2; PMID 22219193
- ERF (ETS2 repressor factor): ExTRI2; PMID 33735615
- CADM1 (cell adhesion molecule 1): ExTRI2; PMID 31171015
- SLC2A4 (solute carrier family 2 member 4): ExTRI2; PMID 25086780, 18326493
- TMEM88 (transmembrane protein 88): ExTRI2; PMID 27833039
- CHEK1 (checkpoint kinase 1): ExTRI2; PMID 29115606
- RARB (retinoic acid receptor beta): ExTRI2; PMID 28926119
- TFAM (transcription factor A, mitochondrial): ExTRI2; PMID 35931086, 25758951
- BSG (basigin (Ok blood group)): ExTRI2; PMID 35132181
- ACE (angiotensin I converting enzyme): ExTRI2; PMID 31042763
- HSP90AA1 (heat shock protein 90 alpha family class A member 1): ExTRI2; PMID 35396004
- MIR148A (microRNA 148a): ExTRI2; PMID 28960206
- DIO3 (iodothyronine deiodinase 3): ExTRI2; PMID 22387999
- MIR34B (microRNA 34b): ExTRI2; PMID 31129659
- NNAT (neuronatin): ExTRI2; PMID 38076935
- IGF2 (insulin like growth factor 2): ExTRI2; PMID 36971490
- BRCA1 (BRCA1 DNA repair associated): ExTRI2; PMID 22197621
- AGER (advanced glycosylation end-product specific receptor): ExTRI2; PMID 36866277
- APP (amyloid beta precursor protein): ExTRI2; PMID 36109806
- JUN (Jun proto-oncogene, AP-1 transcription factor subunit): ExTRI2; PMID 20426865, 33611829
- PDCD1 (programmed cell death 1): ExTRI2; PMID 34135066
- DUSP22 (dual specificity phosphatase 22): ExTRI2; PMID 28017968
- SPARC (secreted protein acidic and cysteine rich): ExTRI2; PMID 19177197
- NFE2 (nuclear factor, erythroid 2): ExTRI2; PMID 33512458
- CPA1 (carboxypeptidase A1): ExTRI2; PMID 16224102
- GFAP (glial fibrillary acidic protein): ExTRI2; PMID 23439558
- DDX3X (DEAD-box helicase 3 X-linked): ExTRI2; PMID 24895120
- RSPO3 (R-spondin 3): ExTRI2; PMID 37932819
- DUSP4 (dual specificity phosphatase 4): ExTRI2; PMID 35361955
- SLTM (SAFB like transcription modulator): ExTRI2; PMID 31266372
- POMC (proopiomelanocortin): ExTRI2; PMID 37036864
- PLD5 (phospholipase D family member 5): ExTRI2; PMID 35805204
- IGF2R (insulin like growth factor 2 receptor): ExTRI2; PMID 24599402
- ZFP42 (ZFP42 zinc finger protein): ExTRI2; PMID 28805244
- RELA (RELA proto-oncogene, NF-kB subunit): ExTRI2; PMID 34192561
- SNRPN (small nuclear ribonucleoprotein polypeptide N): ExTRI2; PMID 24599402
- MGMT (O-6-methylguanine-DNA methyltransferase): ExTRI2; PMID 23715499
- RASGRF1 (Ras protein specific guanine nucleotide releasing factor 1): ExTRI2; PMID 17616512
- CTCFL (CCCTC-binding factor like): ExTRI2; PMID 30498011
- FHL1 (four and a half LIM domains 1): ExTRI2; PMID 25272045
- TGFBR3 (transforming growth factor beta receptor 3): ExTRI2; PMID 29635374
- SLC12A2 (solute carrier family 12 member 2): ExTRI2; PMID 38160798
- MAP2K7 (mitogen-activated protein kinase kinase 7): ExTRI2; PMID 35063646
- SOD2 (superoxide dismutase 2): ExTRI2; PMID 32961441
- DPPA3 (developmental pluripotency associated 3): ExTRI2; PMID 30481289
- MIR199A2 (microRNA 199a-2): ExTRI2; PMID 37851210, 33365310
- ZDHHC1 (zDHHC palmitoyltransferase 1): ExTRI2; PMID 34282274
